mir-7
Signalling relations curated in SPIKE. Organism: Homo sapiens.

Family with members: MIR7-3, MIR7-2, MIR7-1
Downstream: mir-7 inhibits (-) PAK1 [Reddy 2008, PMID 18922890]
Downstream: mir-7 inhibits (-) EGFR [Kefas 2008, PMID 18483236]